Reaction: agarotetraose = Agaroses + H2O
Not balanced or not checked.

The same reaction in each source database:
- ModelSEED: H2O + Agaroses = agarotetraose

Names: alpha-agarase; 3.2.1.158-RXN.c; agarase (ambiguous); agaraseA33; agarose 3-glycanohydrolase; 3.2.1.158-RXN.e
EC numbers: 3.2.1.158 (alpha-agarase)
Source identifiers: ModelSEED rxn17936, ModelSEED rxn17937
MetaNetX MNXR174341
